Organisms with evidence: Pseudomonas sp. Y2, Escherichia coli str. K-12 substr. MG1655, Pseudomonas putida, Pseudomonas knackmussii
Source: MetaCyc
The source copy stores no step order; order and directions below are inferred from shared metabolites.

Reactions in order:
1. adipate + coenzyme A + ATP <=> adipoyl-CoA + ADP + phosphate (EC 6.2.1.5)
   enzyme: adipate--CoA ligase, gene not recorded
2. adipoyl-CoA + an oxidized electron-transfer flavoprotein + H+ => trans-2,3-dehydroadipyl-coA + a reduced electron-transfer flavoprotein (EC 1.3.8.7)
   enzyme: adipoyl-CoA dehydrogenase, gene not recorded
3. trans-2,3-dehydroadipyl-coA + H2O <=> (3S)-hydroxyadipyl-CoA (EC 4.2.1.17)
   enzyme: 2,3-dehydroadipyl-CoA hydratase [Pseudomonas sp. Y2], encoded by paaF (Q845K2)
4. (3S)-hydroxyadipyl-CoA + NAD+ <=> H+ + 3-oxoadipyl-CoA + NADH (EC 1.1.1.35)
   enzyme: 3-hydroxyadipyl-CoA dehydrogenase [Escherichia coli], encoded by paaH (b1395)
5. 3-oxoadipyl-CoA + coenzyme A <=> succinyl-CoA + acetyl-CoA (EC 2.3.1.174)
   enzyme: β-ketoadipyl CoA thiolase, gene not recorded (protein β-ketoadipyl CoA thiolase subunit); inhibited by Cu2+, 5-chloro-4-oxopentanoate (uncompetitive), 2-chloro-3-oxoadipate (uncompetitive), 2-hydroxy-3-oxoadipate (uncompetitive), Zn2+, hydrogen cyanide
   enzyme: 3-oxoadipyl-CoA thiolase [Pseudomonas sp. Y2], encoded by paaJ (Q845J8)
   enzyme: β-ketoadipyl-CoA thiolase [Escherichia coli], encoded by paaJ (b1397); located in cytosol
   enzyme: succinyl-CoA:acetyl-CoA C-succinyltransferase [Pseudomonas putida], encoded by pcaF (Q51956)
   enzyme: beta-ketoadipyl-CoA thiolase [Pseudomonas knackmussii], encoded by pcaF

Genes (4): paaF, paaH, paaJ, pcaF

Pathway name: adipate degradation

Identifier: PWY-8354
Pathway class: Fatty Acid Degradation
Expected taxonomic range: Bacteria
